Automatic matches of the figure's words to Homo sapiens gene names (unchecked): TSPO, STAR, CYP11A1

Caption: Allopregnanolone biosynthetic pathway starting from cholesterol metabolism. Abbreviations: StAR: steroidogenic acute regulatory protein; TSPO: 18 kDa translocator protein; scc: side-chain cleavage.
Paper: Neurosteroids and Neurotrophic Factors: What Is Their Promise as Biomarkers for Major Depression and PTSD?. Felipe Borges Almeida, et al. Int J Mol Sci. 2021 Feb;22(4):1758. PMC7916492, F1
Pathway figure: Allopregnanolone biosynthetic pathway starting from cholesterol metabolism
